Cl- (cpd00099) in ModelSEED biochemistry

formula Cl, charge -1, mass 35.0; SMILES [Cl-]; InChIKey VEXZGXHMUGYJMC-UHFFFAOYSA-M

Synonyms: CHLORIDE ION; Chloride; Chloride ion; Chloride(1-); Chlorine anion; Cl(-); HCl; Hydrochloric acid

KEGG C00698, C01327; MetaCyc CL-, HCL; ChEBI 17996; BiGG cl

Formed in:
- 2 NADPH + O2 + 2 H+ + PCP => 2 NADP + Cl- + Tetrachlorohydroquinone (rxn02799, EC 1.14.13.50)
- DDT <=> H+ + Cl- + DDE (rxn03116, EC 4.5.1.1)
- H+ + DDE <=> Cl- + DDMU (rxn03580)
- 2 GSH + 2,5-Dichlorohydroquinone <=> H+ + Cl- + Oxidized glutathione + Chloroquinol (rxn03581, EC 2.5.1.-)
- H2O + Dutch liquid <=> H+ + Cl- + 2-Chloroethanol (rxn03596, EC 3.8.1.5)
- H2O + Chloroacetic acid <=> H+ + Cl- + Glycolate (rxn03599, EC 3.8.1.2, 3.8.1.3)
- H2O + trans-1,3-Dichloropropene <=> H+ + Cl- + trans-3-Chloro-2-propene-1-ol (rxn03668, EC 3.8.1.5)
- H2O + cis-1,3-Dichloropropene <=> H+ + Cl- + cis-3-Chloro-2-propene-1-ol (rxn03669, EC 3.8.1.5)
- H2O + 1,3,4,6-Tetrachloro-1,4-cyclohexadiene <=> H+ + Cl- + 2,4,5-Trichloro-2,5-cyclohexadiene-1-ol (rxn03670, EC 3.8.1.5)
- H2O + 2,4,5-Trichloro-2,5-cyclohexadiene-1-ol <=> H+ + Cl- + 2,5-Dichloro-2,5-cyclohexadiene-1,4-diol (rxn03671, EC 3.8.1.5)
- DDD <=> H+ + Cl- + DDMU (rxn03685, EC 4.5.1.-)
- DDMS <=> H+ + Cl- + DDNU (rxn03686, EC 4.5.1.-)
- Benzene hexachloride <=> H+ + Cl- + gamma-Pentachlorocyclohexene (rxn03687, EC 4.5.1.-)
- gamma-Pentachlorocyclohexene <=> H+ + Cl- + 1,3,4,6-Tetrachloro-1,4-cyclohexadiene (rxn03688, EC 4.5.1.-)
- H+ + 3-Chloro-cis,cis-muconate <=> CO2 + Cl- + Protoanemonin (rxn03691, EC 5.5.1.1)
- 2 GSH + Tetrachlorohydroquinone <=> H+ + Cl- + Oxidized glutathione + 2,3,6-Trichlorohydroquinone (rxn03702, EC 1.8.99.-, 2.5.1.-)
- 2 GSH + 2,3,6-Trichlorohydroquinone <=> Cl- + Oxidized glutathione + 2,6-Dichlorohydroquinone (rxn03703, EC 1.21.4.a, 1.8.99.-)
- H2O + O2 + 2,6-Dichlorohydroquinone => 3 H+ + Cl- + 2-Chloromaleylacetate (rxn03708, EC 1.13.11.-)
- H2O + 2,6-Dichlorohydroquinone <=> H+ + Cl- + 6-Chlorohydroxyquinol (rxn03745)
- 2 NADH + O2 + H+ + 2,5-Dichlorohydroquinone => H2O + 2 NAD + Cl- + 5-Chloro-1,2,4-trihydroxybenzene (rxn03746, EC 1.14.13.-)
- 2 NADH + O2 + H+ + 2,4,5-Trichlorophenol => H2O + 2 NAD + Cl- + 2,5-Dichlorohydroquinone (rxn03747, EC 1.14.13.-)
- 2 NADH + O2 + 2 H+ + 2,4,6-Trichlorophenol => H2O + 2 NAD + Cl- + 2,6-Dichlorohydroquinone (rxn03749, EC 1.14.13.-)
- H+ + DDT <=> Cl- + DDD (rxn03773)
- H2O + DDMS <=> H+ + Cl- + DDOH (rxn03774)
- 2,4,5-Trichloro-2,5-cyclohexadiene-1-ol <=> H+ + Cl- + 2,5-DCP (rxn03780)
- H+ + PCE <=> Cl- + TCE (rxn03790, EC 1.97.1.8)
- H+ + TCE <=> Cl- + trans-1,2-Dichloroethene (rxn03791, EC 1.97.1.8)
- H+ + TCE <=> Cl- + cis-1,2-Dichloroethene (rxn03792, EC 1.97.1.8)
- H+ + 5-Chloro-2-hydroxymuconic semialdehyde <=> Cl- + 2-Hydroxymuconic semialdehyde (rxn03795, EC 1.97.1.-)
- beta-BHC <=> 2 Cl- + 3,4,5,6-Tetrachlorocyclohexene (rxn03822)
- 3,4,5,6-Tetrachlorocyclohexene <=> 2 Cl- + 5,6-Dichloro-1,3-cyclohexadiene (rxn03823)
- 2 NADH + H+ + 2,5-Dichloro-4-oxohex-2-enedioate <=> 2 NAD + Cl- + 2-Chloro-3-oxoadipate (rxn04663, EC 1.3.1.32)
- Chlorobenzene => Cl- + p-Dichlorobenzene (rxn04665)
- GSH + 2,2-Dichlorooxirane <=> H+ + Cl- + 2-(S-Glutathionyl)acetyl chloride (rxn04895, EC 2.5.1.18)
- GSH + Chloroacetyl chloride => H+ + Cl- + S-(2-Chloroacetyl)glutathione (rxn04896, EC 2.5.1.18)
- H2O + 2-(S-Glutathionyl)acetyl chloride => 2 H+ + Cl- + 2-S-Glutathionyl acetate (rxn04900)
- GSH + TCE <=> H+ + Cl- + DCVG (rxn04903, EC 2.5.1.18)
- H2O + 3-Chloro-D-alanine <=> NH3 + Pyruvate + H+ + Cl- (rxn05922, EC 4.5.1.2)
- NADH + O2 + H+ + 2-Chlorobenzoate => NAD + CO2 + Catechol + Cl- (rxn05924, EC 1.14.12.13)
- H2O + 4-Chlorobenzoate <=> H+ + Cl- + 4-Hydroxybenzoate (rxn05961, EC 3.8.1.6)
- H2O + L-2-Amino-4-chloropent-4-enoate <=> NH3 + H+ + Cl- + Oxopent-4-enoate (rxn06188, EC 4.5.1.4)
- NADH + O2 + 4-Chlorophenylacetate => NAD + Cl- + Homoprotocatechuate (rxn06359, EC 1.14.12.9)
- 2 NADPH + O2 + H+ + PCP => H2O + 2 NADP + Cl- + Tetrachlorohydroquinone (rxn06545, EC 1.14.13.50)
- Thioglycolate + 3-Chloro-L-alanine <=> H+ + Cl- + L-Carbocisteine (rxn06551, EC 4.5.1.2, 4.5.1.5)
- H2O + 4-Chlorobenzoyl-CoA <=> H+ + Cl- + 4-Hydroxybenzoyl-CoA (rxn06588, EC 3.8.1.7)
- 2-Chloro-5-oxo-2,5-dihydrofuran-2-acetate <=> H+ + Cl- + 4-Carboxymethylenebut-2-en-4-olide (rxn06711)
- NADH + 2-Chloromaleylacetate <=> NAD + Cl- + Maleylacetate (rxn06904, EC 1.3.1.32)
- H2O + trans-3-Chloroacrylic acid <=> H+ + Cl- + 3-Oxopropanoate (rxn06906, EC 3.8.1.-)
- H2O + cis-3-Chloroacrylic acid <=> H+ + Cl- + 3-Oxopropanoate (rxn06907, EC 3.8.1.-)
- 5-Chloro-1,2,4-trihydroxybenzene => 2 H+ + Cl- + Hydroxybenzoquinone (rxn06908, EC 4.5.1.-)
- 3-Chloro-cis,cis-muconate <=> Cl- + 4-Carboxymethylenebut-2-en-4-olide (rxn06910, EC 5.5.1.7)
- H+ + 2,4-D + 2 e- <=> Cl- + 4-CPA (rxn06927, EC 1.97.1.-)
- H2O + Atrazine <=> H+ + Cl- + Hydroxyatrazine (rxn06933, EC 3.8.1.8)
- H2O + Deisopropylatrazine <=> H+ + Cl- + Deisopropylhydroxyatrazine (rxn06935, EC 3.8.1.-)
- 2-Chloro-cis,cis-muconate <=> Cl- + trans-4-Carboxymethylenebut-2-en-4-olide (rxn07169, EC 5.5.1.7)
- H2O + 2-Chloro-4-hydroxy-6-amino-1,3,5-triazine <=> Cl- + Ammelide (rxn07177, EC 3.5.99.3)
- GSH + 2-(S-Glutathionyl)acetyl chloride => H+ + Cl- + 2-(S-Glutathionyl)acetyl glutathione (rxn07181, EC 2.5.1.18)
- H2O + beta-BHC <=> H+ + Cl- + beta-2,3,4,5,6-Pentachlorocyclohexanol (rxn07484, EC 3.8.1.5)
- H2O + beta-2,3,4,5,6-Pentachlorocyclohexanol <=> H+ + Cl- + beta-2,3,5,6-Tetrachloro-1,4-cyclohexanediol (rxn07485, EC 3.8.1.5)
- H+ + 2,4-DCA <=> Cl- + 4-Chloroaniline (rxn07601, EC 1.97.1.-)
- H+ [inside] + 2 Cl- [outside] <=> H+ [outside] + 2 Cl- [inside] (rxn08233)
- Cl- [inside] <=> Cl- [outside] (rxn08234)
- 2 NADH + H+ + 2,3,5-Trichloromaleylacetate <=> 2 NAD + Cl- + 2,4-Dichloro-3-oxoadipate (rxn15999, EC 1.3.1.32)
- 2 NADPH + H+ + 2,3,5-Trichloromaleylacetate <=> 2 NADP + Cl- + 2,4-Dichloro-3-oxoadipate (rxn16000, EC 1.3.1.32)
- H2O + TCE => Glyoxalate + 3 Cl- (rxn16013, EC 1.14.12.11)
- 2 H2O + TCE => Formate + 3 Cl- (rxn16014, EC 1.14.12.11)
- H+ + 1,1,1-Trichloroethane <=> Cl- + 1,1-Dichloroethane (rxn16016, EC 1.97.1.-)
- 2 H2O + Trichloroacetate => 4 H+ + 3 Cl- + Oxalate (rxn16019, EC 3.8.1.-)
- 3,5-Dichloro-2-methylmuconolactone <=> H+ + Cl- + 3-Chloro-2-methyldienelactone (rxn16079, EC 5.5.1.7)
- NADH + 2-Chloro-5-methylmaleylacetate <=> NAD + Cl- + 5-Methylmaleylacetate (rxn16085, EC 1.3.1.32)
- H2O [inside] + ATP [inside] + Cl- [outside] => ADP [inside] + Phosphate [inside] + H+ [inside] + Cl- [inside] (rxn18355, EC 3.6.3.11)
- H2O [inside] + ATP [inside] + Cl- [inside] => ADP [inside] + Phosphate [inside] + H+ [inside] + Cl- [outside] (rxn18908, EC 3.6.3.49)
- H2O + L-2-Amino-4-chloropent-4-enoate <=> NH3 + H+ + Cl- + 2-keto-4-pentenoate (rxn18962, EC 4.5.1.4)
- cis-1,2-Dichloroethene + Donor-H2 <=> H+ + Cl- + Chloroethylene + Acceptor (rxn19450, EC 1.97.1.-)
- GSH + Dinitrochlorobenzene <=> H+ + Cl- + S-(2,4-Dinitrophenyl)glutathione (rxn19877, EC 2.5.1.18)
- 2 GSH + 2,5-DCHQ <=> H+ + Cl- + Oxidized glutathione + Chloroquinol (rxn20043)
- H2O + Deethylatrazine <=> H+ + Cl- + 2-hydroxy-4-isopropylamino-6-amino-s-triazine (rxn20727)
- H+ + Tetrachloromethane <=> Cl- + Chloroform (rxn20734)
- H+ + Chloroform <=> Cl- + Dichloromethane (rxn20735)
- O2 + 2 H+ + FADH2 + 2,4,6-Trichlorophenol => H2O + FAD + Cl- + 2,6-Dichlorohydroquinone (rxn20840)
- O2 + H+ + FADH2 + 2,6-Dichlorohydroquinone => H2O + FAD + Cl- + 6-Chlorohydroxyquinol (rxn20841)
- H2O + 5-chlorocarbonyl-4-hydroxy-penta-2,4-dienate => 2 H+ + Cl- + Maleylacetate (rxn20842)
- 2,3-dichloro-5-methyl-muconate <=> Cl- + 5-chloro-2-methyl-dienelactone (rxn20857)
- 2,5-dichloro-3-methyl-muconolactone <=> H+ + Cl- + 2-chloro-3-methyl-dienelactone (rxn20859)
- 2,5-DCP + Donor-H2 <=> Cl- + 3-Chlorophenol + Acceptor (rxn20862, EC 1.97.1.-)
- 3-chloro-4-hydroxyphenylacetate + Donor-H2 <=> H+ + Cl- + 4-Hydroxyphenylacetate + Acceptor (rxn20863, EC 1.21.99.M3, 1.97.1.-)
- 2-Chlorophenol + Donor-H2 <=> H+ + Cl- + Phenol + Acceptor (rxn20864, EC 1.97.1.-)
- 2,6-Dichlorophenol + Donor-H2 <=> Cl- + 2-Chlorophenol + Acceptor (rxn20865, EC 1.97.1.-)
- 2,3-DCP + Donor-H2 <=> H+ + Cl- + 3-Chlorophenol + Acceptor (rxn20866, EC 1.97.1.-)
- 2,4-Dichlorophenol + Donor-H2 <=> H+ + Cl- + p-Chlorophenol + Acceptor (rxn20867, EC 1.97.1.-)
- O2 + H+ + FADH2 + 2,4,5-Trichlorophenol => H2O + FAD + Cl- + 2,5-Dichlorohydroquinone (rxn20878, EC 1.14.14.-)
- O2 + FADH2 + 2,5-DCHQ => H2O + FAD + 2 H+ + Cl- + 5-chlorohydroxyquinone (rxn20879, EC 1.14.14.-)
- H2O + 5-chlorocarbonyl-2-hydroxy-penta-2,4-dienate => 2 H+ + Cl- + 2-Hydroxymuconate (rxn20894)
- 6-chloro-2-hydroxy-4-carboxymuconate-6-semialdehyde <=> H+ + Cl- + 2-Pyrone-4,6-dicarboxylate (rxn20900)
- 3,4-dichlorobenzoate-cis-4,5-diol <=> H+ + Cl- + 5-chloro-3,4-dihydroxybenzoate (rxn20902)
- H2O + trichloromethylthioester of Cu:pyrimidine-2,6-bis(thiocarboxylate) <=> 2 H+ + Cl- + trichloromethanethiol + Cu:pyrimidine-2-thiocarboxylate, 6-carboxylate (rxn24893)
- trichloromethanethiol <=> Cl- + carbon chlorosulfide (rxn24894)
- H2S + carbon chlorosulfide => H+ + 2 Cl- + Carbon disulfide (rxn24895)
- H2O + carbon chlorosulfide <=> 2 H+ + 2 Cl- + Carbonyl sulfide (rxn24896)
- Tetrachloromethane + Donor-H2 <=> H+ + Cl- + Acceptor + trichloromethyl radical (rxn24897)
- H2O + Tetrachloromethane + Cu:PDTC <=> 2 H+ + Cl- + trichloromethanethiol + Cu:pyrimidine-2-thiocarboxylate, 6-carboxylate (rxn24900)
- trichloromethyl radical + Donor-H2 <=> 3 H+ + Cl- + Acceptor + dichlorocarbene (rxn24901)
- H2O + dichlorocarbene <=> H+ + 2 Cl- + CO (rxn24902)
- 2 H2O + dichlorocarbene <=> Formate + 3 H+ + 2 Cl- (rxn24903)
- NADPH + O2 + TCE => NADP + H+ + Cl- + Dichloroacetate (rxn25396, EC 1.21.21.-)
- 2-Chloro-5-oxo-2,5-dihydrofuran-2-acetate <=> CO2 + Cl- + Protoanemonin (rxn25899)
- 1,2,4,5-tetrachlorobenzene dihydrodiol <=> H+ + Cl- + 3,4,6-Trichlorocatechol (rxn25905)
- NADH + 5-chloromaleylacetate <=> NAD + Cl- + Maleylacetate (rxn25911)
- 2,3-dichloro-cis,cis-muconate <=> Cl- + 5-chloro-4-carboxymethylene-but-2-en-4-olide (rxn25912)
- NADH + 2,5-Dichloro-4-oxohex-2-enedioate <=> NAD + Cl- + 5-chloromaleylacetate (rxn25914)
- (+)-5-chloromuconolactone <=> H+ + Cl- + trans-4-Carboxymethylenebut-2-en-4-olide (rxn25915)
- 4-chloro-2-methyl-cis,cis-muconate <=> Cl- + 2-methyl-cis-dienelactone (rxn25922)
- 4-chloro-2-methyl-cis,cis-muconate <=> Cl- + 2-methyl-trans-dienelactone (rxn25923)
- H2O + 2-Chloro-5-oxo-2,5-dihydrofuran-2-acetate <=> 2 H+ + Cl- + Maleylacetate (rxn25933)
- Thioglycolate + 3-Chloro-D-alanine <=> H+ + Cl- + (L)-2-Amino-3-(carboxymethylthio)propionic acid (rxn27096, EC 4.5.1.5)
- TCE + Donor-H2 <=> H+ + Cl- + cis-1,2-Dichloroethene + Acceptor (rxn27278, EC 1.21.99.5, 1.21.99.M1)
- Chloroethylene + Donor-H2 <=> H+ + Cl- + Ethylene + Acceptor (rxn27439, EC 1.21.99.M2, 1.97.1.-)
- CPD-842 + Reduced-cofactors <=> Cl- + trichloromethyl radical + Cofactors (rxn30961)
- dichlorocarbene <=> 2 Cl- + CO (rxn30962)
- dichlorocarbene <=> Formate + 2 Cl- (rxn30963)
- H2O + NADH + O2 + TCE => NAD + Glyoxalate + 3 H+ + 3 Cl- (rxn39929)
- 2 H2O + NADH + O2 + TCE => NAD + 2 Formate + 4 H+ + 3 Cl- (rxn39930)
- O2 + AH2 + Chloroethane <=> H2O + Acetaldehyde + Cl- + A (rxn39931)
- 3,5-Dichloro-2,5-dihydro-2-oxofuran-5-acetate <=> H+ + Cl- + cis-2-Chlorodienelactone (rxn40001)
- GSH + monochlorobimane <=> H+ + Cl- + (glutathion-S-yl)-bimane (rxn40642, EC 2.5.1.18)
- 3,6-dichloro-3a-methyl-dihydro-3H-furo[3,2-b]furan-2,5-dione <=> 2 H+ + Cl- + 2-chloro-3-methyl-dienelactone (rxn40839)
- O2 + FADH2 + 2,3,5-trichloro-6-hydroxypyridine => H2O + FAD + Cl- + 3,6-dichloropyridine-2,5-dione (rxn40884)
- NADPH + O2 + Dichloroacetate => NADP + 2 H+ + 2 Cl- + Oxalate (rxn41313)
- H2O + Benzene hexachloride <=> H+ + Cl- + 2,3,4,5,6-pentachlorocyclohexanol (rxn41628, EC 3.8.1.5)
- H2O + O2 + FADH2 + 2,3,5-trichloro-6-hydroxypyridine => FAD + 3 H+ + 3 Cl- + 3,6-dihydroxypyridine-2,5-dione (rxn41633)
- H2O + (S)-2-Chloropropanoate <=> H+ + Cl- + D-Lactate (rxn41839, EC 3.8.1.2)
- 3-chloro-5-methyl-muconolactone <=> H+ + Cl- + 2-methyl-trans-dienelactone (rxn41868)
- H2O + Atrazine => H+ + Cl- (rxn42106, EC 3.8.1.8)
- NADPH + O2 + H+ + PCP => H2O + NADP + Cl- + Chloranil (rxn42249)
- 2-chloro-2-hydroxypropanoate => Pyruvate + H+ + Cl- (rxn42373)
- 2,5-dichloro-3-oxoadipate <=> H+ + Cl- + 5-chloromaleylacetate (rxn42409)
- 2-chloro-2-hydroxyethyl-CoM => H+ + Cl- + 2-oxoethyl-CoM (rxn42423)
- O2 + 5 H+ + Tetrachloromethane + 6 Reduced-Putidaredoxins <=> 2 H2O + Cl- + Chloroform + 6 Oxidized-Putidaredoxins (rxn42465)
- Dichloromethane + Donor-H2 <=> H+ + Cl- + Methyl chloride + Acceptor (rxn42652)
- Chloroform + Donor-H2 <=> H+ + Cl- + Dichloromethane + Acceptor (rxn42725)
- O2 + 2 FADH2 + 2,6-Dichlorohydroquinone => H2O + 2 FAD + H+ + Cl- + 6-Chlorohydroxyquinol (rxn43095)
- GSH + 2,3,6-Trichlorohydroquinone <=> Cl- + 2,6-dichloro-3-(glutathion-S-yl)-hydroquinone (rxn43710)
- 5-chloro-3-oxoadipate <=> H+ + Cl- + Maleylacetate (rxn44247)
- 2-chloro-2-(2-chloro-4-methyl-5-oxofuran-2-yl)acetate <=> H+ + Cl- + 5-chloro-2-methyl-dienelactone (rxn44506)
- 3-Chloro-L-alanine <=> H+ + Cl- + Dehydroalanine (rxn44667)
- 2 NADPH + O2 + Trichloroacetate => 2 NADP + 2 H+ + 3 Cl- + Oxalate (rxn44874)
- 2 Tetrachloromethane + Donor-H2 <=> 2 H+ + 2 Cl- + Acceptor + 2 trichloromethyl radical (rxn44949)
- 3-chloro-5-methyl-muconolactone <=> H+ + Cl- + 2-methyl-cis-dienelactone (rxn45234)
- GSH + Dichloroacetate <=> H+ + Cl- + S-(2-chlorocarboxymethyl)-glutathione (rxn45328)
- H2O + Dichloroacetate <=> Glyoxalate + 2 H+ + 2 Cl- (rxn45360)
- GSH + Fenclorim <=> H+ + Cl- + 4-(glutathion-S-yl)-fenclorim (rxn45836)
- 2-chloro-2-(4-chloro-5-oxo-2H-furan-2-yl)acetate <=> H+ + Cl- + trans-2-Chlorodienelactone (rxn45915)
- 1-carboxy-3-chloro-3,4-dihydroxycyclohexa-1,5-diene <=> H+ + Cl- + Protocatechuate (rxn45928)
- 3,5-Dichloro-2,5-dihydro-2-oxofuran-5-acetate <=> H+ + Cl- + trans-2-Chlorodienelactone (rxn46341)
- 2-chloro-2-(2,4-dichloro-5-oxofuran-2-yl)acetate <=> H+ + Cl- + 2,5-Dichloro-carboxymethylenebut-2-en-4-olide (rxn46372)
- H2O + 5-chlorocarbonyl-2-hydroxy-penta-2,4-dienate => 2 H+ + Cl- + (2Z,4E)-2-hydroxyhexa-2,4-dienedioate (rxn46751)
- 2-(2,4-dichloro-5-oxofuran-2-yl)propanoate <=> H+ + Cl- + 2-Chloro-5-methyl-cis-dienelactone (rxn47375)
- H2O + S-(2-chlorocarboxymethyl)-glutathione <=> Glyoxalate + GSH + H+ + Cl- (rxn47534)
- Methyl chloride + Donor-H2 <=> H+ + Cl- + Methane + Acceptor (rxn47553)
- 2 trichloromethyl radical + Donor-H2 <=> 2 H+ + 2 Cl- + Acceptor + 2 dichlorocarbene (rxn47833)
- O2 + 2 FADH2 + 2,4,6-Trichlorophenol => H2O + 2 FAD + Cl- + 2,6-Dichlorohydroquinone (rxn48105)
- GSH + Tetrachlorohydroquinone <=> H+ + Cl- + 2,3,5-trichloro-6-(glutathion-S-yl)-hydroquinone (rxn48324)
- H2O + 3-chloro-6-hydroxypyridine-2,5-dione <=> H+ + Cl- + 3,6-dihydroxypyridine-2,5-dione (rxn48434)
- 2-chloro-2-(2-chloro-5-oxofuran-2-yl)acetate <=> H+ + Cl- + 5-chloro-4-carboxymethylene-but-2-en-4-olide (rxn48533)
- 2 H2O + 1,3,4,6-Tetrachloro-1,4-cyclohexadiene <=> 2 H+ + 2 Cl- + 2,5-Dichloro-2,5-cyclohexadiene-1,4-diol (rxn48721)
- O2 + FADH2 + 3,5,6-trichloro-2(1H)-pyridinone => H2O + FAD + Cl- + 3,6-dichloropyridine-2,5-dione (rxn49468)
- Cl- [outside] + Serotonin [outside] + Na+ [outside] <=> Cl- [inside] + Serotonin [inside] + Na+ [inside] (rxn53097)
- L-2-Amino-4-chloropent-4-enoate => H+ + Cl- + L-propargylglycine (rxn54754)
- O2 + FADH2 + 3,6-dichloropyridine-2,5-diol => H2O + FAD + H+ + Cl- + 6-chloro-3-hydroxypyridine-2,5-dione (rxn55460)
- O2 + FADH2 + 6-chloropyridine-2,3,5-triol => H2O + FAD + H+ + Cl- + 3,6-dihydroxypyridine-2,5-dione (rxn55461)
- O2 + FADH2 + 2,4,6-Trichlorophenol => H2O + FAD + Cl- + 2,6-dichlorobenzoquinone (rxn55462)
- O2 + FADH2 + 2,6-Dichlorohydroquinone => H2O + FAD + 2 H+ + Cl- + 2-chloro-6-hydroxy-1,4-benzoquinone (rxn55463)
- H2O + Daconil <=> 2 H+ + Cl- + 4-hydroxychlorothalonil (rxn55769)
- H+ + TCE + Donor-H2 <=> Cl- + cis-1,2-Dichloroethene + Sulfur-Acceptors (rxn56439)
- H+ + cis-1,2-Dichloroethene + Donor-H2 <=> Cl- + Chloroethylene + Sulfur-Acceptors (rxn56440)
- H+ + Vinylidene chloride + Donor-H2 <=> Cl- + Chloroethylene + Sulfur-Acceptors (rxn56441)
- H+ + Chloroethylene + Donor-H2 <=> Cl- + Ethylene + Sulfur-Acceptors (rxn56442)
- Cl- [outside] + GABA [outside] + 2 Na+ [outside] <=> Cl- [inside] + GABA [inside] + 2 Na+ [inside] (rxn56975)
- Glycine [outside] + Cl- [outside] + 2 Na+ [outside] <=> Glycine [inside] + Cl- [inside] + 2 Na+ [inside] (rxn56976)
- Glycine [outside] + Cl- [outside] + 3 Na+ [outside] <=> Glycine [inside] + Cl- [inside] + 3 Na+ [inside] (rxn56977)
- Cl- [outside] + GABA [outside] + 3 Na+ [outside] <=> Cl- [inside] + GABA [inside] + 3 Na+ [inside] (rxn56981)
- Cl- [outside] + BET [outside] + 2 Na+ [outside] <=> Cl- [inside] + BET [inside] + 2 Na+ [inside] (rxn56982)
- GSH + 4,6-bis(glutathion-S-yl)-2,5-dichloroisophthalonitril <=> H+ + Cl- + 2,4,6-tris(glutathion-S-yl)-5-chloroisophthalonitril (rxn57268)
- NADPH + a 4-chloro-3-methylbut-2-enoyl-ACPI domain within [CurA pks] <=> NADP + Cl- + a (1R,2S)-2-methylcyclopropane-1-carboxyl-ACPI domain within [CurA pks] (rxn57583)
- H2O + O2 + 3-Chlorocatechol => 3 H+ + Cl- + (2Z,4E)-2-hydroxyhexa-2,4-dienedioate (rxn58596)
- O2 + FADH2 + 3,6-dichloropyridine-2,5-diol => H2O + FAD + H+ + Cl- + 3-chloro-6-hydroxypyridine-2,5-dione (rxn58989)
- GSH + Daconil <=> H+ + Cl- + 4-(glutathion-S-yl)-2,5,6-trichloroisophthalonitril (rxn59416)
- GSH + 4-(glutathion-S-yl)-2,5,6-trichloroisophthalonitril <=> H+ + Cl- + 4,6-bis(glutathion-S-yl)-2,5-dichloroisophthalonitril (rxn60216)
- O2 + FADH2 + 6-chloropyridine-2,3,5-triol => H2O + FAD + H+ + Cl- + 3,6-dihydroxypyridine-2,5-dione (rxn60711)
Consumed in:
- Formaldehyde + 2 H+ + 2 Cl- => H2O + Dichloromethane (rxn00428, EC 4.5.1.3)
- Formaldehyde + 2 H+ + Cl- + HBr => H2O + Bromochloromethane (rxn02515, EC 3.8.1.1)
- NADP + Cl- + 4-Chlorobenzoyl-CoA <=> NADPH + 2,4-Dichlorobenzoyl-CoA (rxn03588, EC 1.21.1.2, 1.3.1.63)
- H2O + Cl- + 6-Oxo-2-hydroxy-7-(4'-chlorophenyl)-3,8,8-trichloroocta-2E,4E,7E- trienoate <=> 2-(4'-Chlorophenyl)-3,3-dichloropropenoate + 2-Hydroxy-3-chloropenta-2,4-dienoate (rxn03664, EC 3.7.1.-)
- Cl- + trans-2-Chlorodienelactone => 2,5-Dichloro-cis,cis-muconate (rxn03693, EC 5.5.1.7)
- Cl- + trans-2-Chlorodienelactone => 2,4-Dichloro-cis,cis-muconate (rxn03694, EC 5.5.1.11)
- H2O2 + 2 Cl- + 2 4-Dedimethylamino-4-oxo-anhydrotetracycline => 2 H2O + 2 4-Dedimethylamine-4-oxo-anhydro-7-Cl-tetracycline (rxn03756, EC 1.14.14.-)
- H+ + Cl- + Trichlorobenzene A <=> 1,3,4,6-Tetrachloro-1,4-cyclohexadiene (rxn03779)
- Cl- + Ethylene => H+ + Chloroethylene (rxn03789, EC 1.97.1.-)
- Cl- + Chloroethylene => H+ + trans-1,2-Dichloroethene (rxn03793, EC 1.97.1.-)
- Cl- + Chloroethylene => H+ + cis-1,2-Dichloroethene (rxn03794, EC 1.97.1.-)
- H+ + Cl- + Chlorobenzene => 5,6-Dichloro-1,3-cyclohexadiene (rxn03824)
- 2 Cl- + Benzene => 5,6-Dichloro-1,3-cyclohexadiene (rxn03825)
- Cl- + 3-Amino-4,7-dihydroxycoumarin <=> H+ + 3-Amino-4,7-dihydroxy-8-chlorocoumarin (rxn04583)
- Cl- + 2,5-Dichloro-carboxymethylenebut-2-en-4-olide => 2,3,5-Trichloro-cis,cis-muconate (rxn04649, EC 5.5.1.7)
- H2O + Cl- + Chloroacetyl chloride => H+ + Chloroacetic acid (rxn04899)
- H2O2 + 2 H+ + 2 Cl- + 2 RH <=> 2 H2O + 2 RCl (rxn05762, EC 1.11.1.10)
- NH3 + Pyruvate + H+ + Cl- <=> H2O + 3-Chloro-L-alanine (rxn05923, EC 4.5.1.2)
- H+ + Cl- + Oxidized glutathione + Quinol <=> 2 GSH + Chloroquinol (rxn06893, EC 2.5.1.-)
- O2 + Cl- <=> Chlorite (rxn06953, EC 1.13.11.49)
- Cl- + TCE + A <=> PCE + AH2 (rxn06965, EC 1.97.1.8)
- H2O2 + 2 H+ + Cl- + RH <=> 2 H2O + RCl (rxn13963, EC 1.11.1.10)
- Cl- + 2,3,5-Trichlorodienelactone => Tetrachloro-cis,cis-muconate (rxn15997, EC 5.5.1.7)
- Cl- + Chloroethane => H+ + 1,1-Dichloroethane (rxn16017, EC 1.97.1.-)
- Cl- + 2-Chloro-5-methyl-cis-dienelactone => 3,5-Dichloro-2-methylmuconate (rxn16083, EC 5.5.1.7)
- H2O2 + H+ + Cl- <=> H2O + Hypochlorous acid (rxn16408, EC 1.11.2.2)
- O2 + L-Tryptophan + H+ + Cl- + FADH2 => 2 H2O + FAD + 7-Chloro-L-tryptophan (rxn16414, EC 1.14.14.7, 1.14.19.9)
- S-Adenosyl-L-methionine + Cl- <=> L-Methionine + 5-Deoxy-5-chloroadenosine (rxn16483, EC 2.5.1.94)
- H+ + Cl- + TCE + Acceptor <=> PCE + Donor-H2 (rxn17374, EC 1.97.1.8)
- H2O2 + 2 H+ + Cl- + RH <=> 2 H2O + Chlorides (rxn19300, EC 1.11.1.10)
- Cl- + Methyl chloride => H+ + Dichloromethane (rxn20736)
- H+ + Cl- + 4-Carboxymethylenebut-2-en-4-olide <=> (+)-5-chloromuconolactone (rxn20846, EC 5.5.1.-)
- H+ + Cl- + 3-methyl-cis-dienelactone <=> 5-chloro-3-methyl-cis-dienelactone (rxn20847, EC 5.5.1.-)
- NADH + Cl- + Protocatechuate => NAD + 1-carboxy-3-chloro-3,4-dihydroxycyclohexa-1,5-diene (rxn20898)
- H+ + Cl- + 3-Hydroxybenzoate => H2O + 3-chlorobenzoate (rxn20921)
- FAD + L-Tryptophan + H+ + Cl- <=> FADH2 + 5-chloro-L-tryptophan (rxn21402, EC 1.3.98.-)
- S-Adenosyl-L-methionine + Cl- <=> S-Adenosyl-homocysteine + Methyl chloride (rxn21591, EC 2.1.1.165)
- Cl- + 2-chloro-6-(1H-pyrrol-3-yl)aniline <=> H+ + 3-chloro-4-(2-amino-3-chlorophenyl)pyrrole (rxn22142)
- Cl- + Methane => H+ + Methyl chloride (rxn24905)
- 5.641 Cl- + 20.461 K+ <=> Materials (rxn31597)
- O2 + H+ + Cl- + FADH2 + 4-Dedimethylamino-4-oxo-anhydrotetracycline => 2 H2O + FAD + 4-Dedimethylamine-4-oxo-anhydro-7-Cl-tetracycline (rxn39500)
- 2 H+ + Cl- + 3-chloro-6-hydroxypyridine-2,5-dione => H2O + 3,6-dichloropyridine-2,5-dione (rxn40689)
- H+ + Cl- + Chloroquinol => 2 GSH + 2,5-DCHQ (rxn40885)
- O2 + 2-Oxoglutarate + H+ + Cl- + 12-epi-hapalindole C => H2O + CO2 + Succinate + 12-epi-hapalindole E (rxn41131, EC 1.14.20.14)
- O2 + 2-Oxoglutarate + H+ + Cl- + hapalindole U => H2O + CO2 + Succinate + hapalindole G (rxn41519)
- O2 + 2-Oxoglutarate + H+ + Cl- + ambiguine L => H2O + CO2 + Succinate + ambiguine K (rxn41974)
- O2 + L-Tryptophan + H+ + Cl- + FADH2 => 2 H2O + FAD + 5-chloro-L-tryptophan (rxn42431, EC 1.14.19.58)
- O2 + H+ + Cl- + D-Tryptophan + FADH2 => 2 H2O + FAD + 6-chloro-D-tryptophan (rxn42532, EC 1.14.19.59)
- O2 + 2-Oxoglutarate + Cl- + L-Threonyl-Threonyl-Carrier-Proteins <=> H2O + CO2 + Succinate + 4-Cl-L-Threonyl-PCP (rxn42633, EC 1.14.20.15)
- H+ + Cl- => GSH + Dinitrochlorobenzene (rxn42917)
- O2 + H+ + Cl- + FADH2 + 2-chloro-6-(1H-pyrrol-3-yl)aniline => 2 H2O + FAD + 3-chloro-4-(2-amino-3-chlorophenyl)pyrrole (rxn43285)
- O2 + 2-Oxoglutarate + H+ + Cl- + (6aS,9S,10R,10aS)-9-ethenyl-10-isocyano-6,6,9-trimethyl-5,6,6a,7,8,9,10,10a-octahydroindeno[2,1-b]indole => H2O + CO2 + Succinate + (6aR,8R,9S,10R,10aS)-8-chloro-9-ethenyl-10-isocyano-6,6,9-trimethyl-5,6,6a,7,8,9,10,10a-octahydroindeno[2,1-b]indole (rxn43472)
- O2 + 2-Oxoglutarate + H+ + Cl- + ambiguine C => H2O + CO2 + Succinate + ambiguine B (rxn44057)
- O2 + H+ + Cl- + FADH2 + SgcC2-beta-tyrosine <=> 2 H2O + FAD + SgcC2-3-chloro-beta-tyrosine (rxn44394)
- O2 + H+ + Cl- + FADH2 + PltL-pyrrole-2-carboxylate <=> 2 H2O + FAD + PltL-Cl-pyrrole-2-carboxylate (rxn44434)
- H+ + Cl- + Chloroethylene + Acceptor <=> trans-1,2-Dichloroethene + Donor-H2 (rxn44576)
- O2 + 2-Oxoglutarate + H+ + Cl- + ambiguine H => H2O + CO2 + Succinate + ambiguine A (rxn45448)
- O2 + H+ + Cl- + FADH2 + PltL-Cl-pyrrole-2-carboxylate <=> 2 H2O + FAD + PltL-Cl2-pyrrole-2-carboxylate (rxn45756)
- 2 H2O2 + H+ + 2 Cl- + Sulochrin => 4 H2O + dihydrogeodin (rxn45766)
- O2 + L-Tryptophan + H+ + Cl- + FADH2 => 2 H2O + FAD + 6-chloro-L-tryptophan (rxn45898)
- H+ + Cl- + Chloroethylene + Acceptor <=> Vinylidene chloride + Donor-H2 (rxn46364)
- O2 + Cl- + FADH2 + Griseophenone C => 2 H2O + FAD + Griseophenone B (rxn46601)
- H2O2 + 2 H+ + Cl- + RH <=> 2 H2O + Chlorides (rxn46815, EC 1.11.1.10)
- O2 + 2-Oxoglutarate + H+ + Cl- + ambiguine I => H2O + CO2 + Succinate + ambiguine E (rxn46830)
- O2 + 2-Oxoglutarate + H+ + Cl- + ambiguine J => H2O + CO2 + Succinate + ambiguine D (rxn46917)
- O2 + H+ + Cl- + FADH2 + 8-Demethylnovobiocic acid => 2 H2O + FAD + Chlorobiocic acid (rxn47405)
- O2 + Cl- + FADH2 + Tetracycline => 2 H2O + FAD + Chlortetracycline (rxn47665, EC 1.14.19.49)
- H+ + Cl- + Oxidized glutathione + Quinol <=> 2 GSH (rxn47850)
- O2 + H+ + Cl- + FADH2 + melleolide F => 2 H2O + FAD + 6'-chloromelleolide F (rxn47999)
- O2 + H+ + Cl- + FADH2 + 7-Chloro-L-tryptophan => 2 H2O + FAD + 6,7-dichloro-L-tryptophan (rxn48205, EC 1.14.19.60)
- 2 O2 + 2 H+ + 2 Cl- + 2 FADH2 + PltL-pyrrole-2-carboxylate <=> 4 H2O + 2 FAD + PltL-Cl2-pyrrole-2-carboxylate (rxn48303, EC 1.14.19.56)
- Cl- + TCE + Sulfur-Acceptors <=> H+ + PCE + Donor-H2 (rxn49342)
- 2 O2 + 2 Cl- + 2 FADH2 + (1H-pyrrole-2-carbonyl)-[peptidyl-carrier protein] <=> 4 H2O + 2 FAD + (4,5-dichloro-1H-pyrrole-2-carbonyl)-[peptidyl-carrier protein] (rxn54083)
- O2 + Cl- + FADH2 + (1H-pyrrole-2-carbonyl)-[peptidyl-carrier protein] <=> 2 H2O + FAD + (5-chloro-1H-pyrrole-2-carbonyl)-[peptidyl-carrier protein] (rxn54084)
- O2 + Cl- + FADH2 + (5-chloro-1H-pyrrole-2-carbonyl)-[peptidyl-carrier protein] <=> 2 H2O + FAD + (4,5-dichloro-1H-pyrrole-2-carbonyl)-[peptidyl-carrier protein] (rxn54085)
- O2 + 2-Oxoglutarate + H+ + Cl- + L-threonyl-[peptidyl-carrier protein] <=> H2O + CO2 + Succinate + 4-chloro-L-threonyl-[peptidyl-carrier protein] (rxn54165)
- O2 + 2-Oxoglutarate + L-Lysine + H+ + Cl- => H2O + CO2 + Succinate + 4-chloro-L-lysine (rxn54752)
- 2 FAD + 2 H+ + 2 Cl- + (+)-premalbrancheamide <=> 2 FADH2 + (+)-malbrancheamide (rxn55233)
- FAD + H+ + Cl- + (+)-premalbrancheamide <=> FADH2 + (+)-malbrancheamide B (rxn55236)
- FAD + H+ + Cl- + (+)-premalbrancheamide <=> FADH2 + (+)-isomalbrancheamide B (rxn55237)
- FAD + H+ + Cl- + (+)-malbrancheamide B <=> FADH2 + (+)-malbrancheamide (rxn55238)
- FAD + H+ + Cl- + (+)-isomalbrancheamide B <=> FADH2 + (+)-malbrancheamide (rxn55239)
- O2 + Cl- + FADH2 + ilicicolin B => 2 H2O + FAD + ilicicolin A (rxn55393)
- 2 O2 + H+ + 2 Cl- + Sulochrin + 2 FADH2 => 4 H2O + 2 FAD + dihydrogeodin (rxn55655)
- O2 + H+ + Cl- + FADH2 + 2,4,6-trihydroxyphenylhexan-1-one => 2 H2O + FAD + (3-chloro-2,4,6-trihydroxyphenyl)hexan-1-one (rxn55666)
- O2 + Cl- + FADH2 + (3-chloro-2,4,6-trihydroxyphenyl)hexan-1-one => 2 H2O + FAD + (3,5-dichloro-2,4,6-trihydroxyphenyl)hexan-1-one (rxn55667)
- NADP + L-Tyrosine + Cl- <=> NADPH + 3-chloro-L-tyrosine (rxn56899)
- O2 + H+ + Cl- + FADH2 + naphthomycin E => 2 H2O + FAD + naphthomycin A (rxn57276)
- O2 + H+ + Cl- + FADH2 + (+)-premalbrancheamide => 2 H2O + FAD + (+)-isomalbrancheamide B (rxn58169)
- O2 + H+ + Cl- + FADH2 + pyrrolomycin C => 2 H2O + FAD + pyrrolomycin D (rxn58468)
- O2 + H+ + Cl- + FADH2 + (+)-premalbrancheamide => 2 H2O + FAD + (+)-malbrancheamide B (rxn58602)
- 2 O2 + H+ + 2 Cl- + 2 FADH2 + 2-(4,5-dichloro-1H-pyrrole-2-carbonyl)phenol => 4 H2O + 2 FAD + pyrrolomycin C (rxn58848)
- O2 + 2-Oxoglutarate + H+ + Cl- + an (S)-3-hydroxy-3-methylglutaryl-ACPI domain within [CurA pks] <=> H2O + CO2 + Succinate (rxn59391)
- O2 + H+ + Cl- + FADH2 + ochratoxin B => 2 H2O + FAD + Ochratoxin A (rxn59700)
- O2 + H+ + Cl- + FADH2 + (+)-malbrancheamide B => 2 H2O + FAD + (+)-malbrancheamide (rxn59772)
- 2 O2 + 2 H+ + 2 Cl- + 2 FADH2 + PCP-pyrrole-2-carboxylate <=> 4 H2O + 2 FAD + (4,5-dichloro-1H-pyrrole-2-carbonyl)-[peptidyl-carrier protein] (rxn59870)
- 2 O2 + 2 2-Oxoglutarate + 2 H+ + 2 Cl- + Hexanoyl-ACP <=> 2 H2O + 2 CO2 + 2 Succinate (rxn60196)
- O2 + H+ + Cl- + FADH2 + Proansamitocin => 2 H2O + FAD + 19-Chloroproansamitocin (rxn60228)
- O2 + H+ + Cl- + FADH2 + (+)-isomalbrancheamide B => 2 H2O + FAD + (+)-malbrancheamide (rxn60536)